Reaction: Extracellular lipopolysaccharide group O:59 with a very long O antigen polysaccharide (MNXM1092177) [side 1] = Extracellular lipopolysaccharide group O:59 with a very long O antigen polysaccharide (MNXM1092177) [side 2]
Mass and charge balanced. Transport between compartments.

The same reaction in each source database:
- BiGG: Extracellular lipopolysaccharide group O:59 with a very long O antigen polysaccharide [model boundary] = Extracellular lipopolysaccharide group O:59 with a very long O antigen polysaccharide [extracellular]
- BiGG: Extracellular lipopolysaccharide group O:59 with a very long O antigen polysaccharide [extracellular] = Extracellular lipopolysaccharide group O:59 with a very long O antigen polysaccharide [periplasm]

Names: Lipopolysaccharide with a very long O-antigenconsisting of 15 repeat unitsgroup O:59 export; Lipopolysaccharide with very long O-antigen consisting of 100 repeat units group O:59 lpt translocase via ATP binding cassette

Source identifiers: BiGG EX_LPS59_VL_e, BiGG LPS59TVL
MetaNetX MNXR156557
